Organism: Sus scrofa (Pig)

Member: Phospholipid phosphatase 1, gene PLPP1, UniProt P60588, EC 3.1.3.-, 3.1.3.106, 3.1.3.4, 3.6.1.75
  a 1,2-diacyl-sn-glycero-3-phosphate + H2O => a 1,2-diacyl-sn-glycerol + phosphate [RHEA:27429] PMID:1334090, PMID:8702556
  1,2-dihexadecanoyl-sn-glycero-3-phosphate + H2O => 1,2-dihexadecanoyl-sn-glycerol + phosphate [RHEA:43236]
  1,2-di-(9Z-octadecenoyl)-sn-glycero-3-phosphate + H2O => 1,2-di-(9Z-octadecenoyl)-sn-glycerol + phosphate [RHEA:43244] PMID:1334090, PMID:8702556
  a monoacyl-sn-glycero-3-phosphate + H2O => a monoacylglycerol + phosphate [RHEA:46736]
  (9Z)-octadecenoyl-sn-glycero-3-phosphate + H2O => (9Z-octadecenoyl)-glycerol + phosphate [RHEA:50884]
  a 1-acyl-sn-glycero-3-phosphate + H2O => a 1-acyl-sn-glycerol + phosphate [RHEA:33155]
  1-(9Z-octadecenoyl)-sn-glycero-3-phosphate + H2O => 1-(9Z-octadecenoyl)-sn-glycerol + phosphate [RHEA:39835]
  a 1,2-diacyl-sn-glycerol 3-diphosphate + H2O => a 1,2-diacyl-sn-glycero-3-phosphate + phosphate + H(+) [RHEA:27449]
  sphing-4-enine 1-phosphate + H2O => sphing-4-enine + phosphate [RHEA:27518]
  an N-acylsphing-4-enine 1-phosphate + H2O => an N-acylsphing-4-enine + phosphate [RHEA:33743]
  N-(octanoyl)-sphing-4-enine-1-phosphate + H2O => N-octanoylsphing-4-enine + phosphate [RHEA:62040]
  N-(9Z-octadecenoyl)-ethanolamine phosphate + H2O => N-(9Z-octadecenoyl) ethanolamine + phosphate [RHEA:62160]
  1-hexadecanoyl-2-(9Z-octadecenoyl)-sn-glycero-3-phosphate + H2O => 1-hexadecanoyl-2-(9Z-octadecenoyl)-sn-glycerol + phosphate [RHEA:41255]
  Regulation: Magnesium-independent phospholipid phosphatase (PubMed:1334090). Insensitive to N-ethylmaleimide (PubMed:1334090).
  Location: Cell membrane; Multi-pass membrane protein. Apical cell membrane; Multi-pass membrane protein. Membrane raft; Multi-pass membrane protein. Membrane, caveola; Multi-pass membrane protein
  Function: Magnesium-independent phospholipid phosphatase of the plasma membrane that catalyzes the dephosphorylation of a variety of glycerolipid and sphingolipid phosphate esters including phosphatidate/PA, lysophosphatidate/LPA, diacylglycerol pyrophosphate/DGPP, sphingosine 1-phosphate/S1P and ceramide 1-phosphate/C1P (PubMed:1334090, PubMed:8702556, Ref.1). Also acts on N-oleoyl ethanolamine phosphate/N-(9Z-octadecenoyl)-ethanolamine phosphate, a potential physiological compound (By similarity). Through its extracellular phosphatase activity allows both the hydrolysis and the cellular uptake of these bioactive lipid mediators from the milieu, regulating signal transduction in different cellular processes (By similarity). It is for instance essential for the extracellular hydrolysis of S1P and subsequent conversion into intracellular S1P (By similarity). Involved in the regulation of inflammation, platelets activation, cell proliferation and migration among other processes (By similarity). May also have an intracellular activity to regulate phospholipid-mediated signaling pathways (By similarity).
  Evidence for the pathway: experimental (PMID:1334090, PMID:8702556)

Pathway: phospholipid metabolism (lipid metabolism) in Sus scrofa (Pig).
